TROAP
Organism: Homo sapiens
Identifier: Q12815
Protein name: Tastin

Regulation collected from pathway and interaction resources:
1. hsa-miR-519d-3p targets the mRNA of TROAP [miRTarBase; PMID 32796815]
2. hsa-miR-532-3p targets the mRNA of TROAP [miRTarBase; PMID 34287099]
3. Binding partners, no direction known: BANP [HINT, IntAct; PMID 33961781, 25416956]; BYSL [HPRD, IntAct, Lit-BM-17, SPIKE; PMID 9560222, 16713569]; DYRK1A [IntAct, Lit-BM-17; PMID 23602568]; DYRK1B [HINT, HuRI, IntAct, Lit-BM-17; PMID 23602568, 32707033, 32296183]; MAPRE1 [HINT, HuRI, IntAct; PMID 33961781, 25416956, 32296183]; MAPRE3 [HINT, HuRI, IntAct; PMID 33961781, 21516116, 25416956, 32296183]; TRAF2 [HINT, IntAct; PMID 30561431, 25416956]; TRIM23 [InnateDB, IntAct; PMID 25416956, 19060904]

Intercellular roles and location: intracellular